Tetrahydrofolate interconversion in Aliivibrio salmonicida (strain LFI1238) (Vibrio salmonicida (strain LFI1238))

Class: One-carbon metabolism

Member: Formate--tetrahydrofolate ligase, gene fhs (VSAL_I2184), UniProt B6EIJ9, EC 6.3.4.3
  (6S)-5,6,7,8-tetrahydrofolate + formate + ATP = (6R)-10-formyltetrahydrofolate + ADP + phosphate [RHEA:20221]
  Evidence for the pathway: by sequence model
Member: Bifunctional protein FolD, gene folD (VSAL_I2209), UniProt B6EIM4, EC 1.5.1.5, 3.5.4.9
  (6R)-5,10-methylene-5,6,7,8-tetrahydrofolate + NADP(+) = (6R)-5,10-methenyltetrahydrofolate + NADPH [RHEA:22812]
  (6R)-5,10-methenyltetrahydrofolate + H2O = (6R)-10-formyltetrahydrofolate + H(+) [RHEA:23700]
  Evidence for the pathway: by sequence model
Member: Serine hydroxymethyltransferase, gene glyA (VSAL_I0864), UniProt B6EHX0, EC 2.1.2.1
  (6R)-5,10-methylene-5,6,7,8-tetrahydrofolate + glycine + H2O = (6S)-5,6,7,8-tetrahydrofolate + L-serine [RHEA:15481]
  Cofactors: pyridoxal 5'-phosphate
  Location: Cytoplasm
  Function: Catalyzes the reversible interconversion of serine and glycine with tetrahydrofolate (THF) serving as the one-carbon carrier. This reaction serves as the major source of one-carbon groups required for the biosynthesis of purines, thymidylate, methionine, and other important biomolecules. Also exhibits THF-independent aldolase activity toward beta-hydroxyamino acids, producing glycine and aldehydes, via a retro-aldol mechanism.
  Evidence for the pathway: by sequence model
